Protein and metabolite changes of nucleotide metabolism in S
Deciphering the Metabolic Pathway Difference Between Saccharopolyspora pogona and Saccharopolyspora spinosa by Comparative Proteomics and Metabonomics. Jie Rang, et al. Front Microbiol. 2020;11:396. PMC7093602, F8

Protein and metabolite changes of nucleotide metabolism in S. pogona and S. spinosa. The protein changes are from iTraq-labeled identification results. The proteins identified are indicated in purple. The proteins indicated in triangle pattern (red or blue) represent significant differences in S. pogona. The metabolite changes are from metabolomic analysis results. The metabolites indicated in arrow (red or blue) represent significant differences in S. pogona.
